Nfix mouse PMID:32183151
Organism: Mus musculus
Type: Gene Ontology causal activity model
Gene products: Nfix

Activities:
1. activity of Nfix [mutant phenotype: PMID 32183151]
   occurs in: myeloid cell [PMID 32183151]
   is causally upstream of or within skeletal muscle tissue regeneration [mutant phenotype: PMID 32183151]
2. activity of Nfix [mutant phenotype: PMID 32183151]
   occurs in: macrophage [PMID 32183151]
   is causally upstream of or within macrophage differentiation [mutant phenotype: PMID 32183151]
3. activity of Nfix [direct assay: PMID 32183151]
   occurs in: macrophage [PMID 32183151]
4. activity of Nfix [mutant phenotype: PMID 32183151]
   is causally upstream of or within response to wounding [mutant phenotype: PMID 32183151]
5. activity of Nfix [mutant phenotype: PMID 32183151]
   is causally upstream of or within Rho protein signal transduction [mutant phenotype: PMID 32183151]
6. activity of Nfix [mutant phenotype: PMID 32183151]
   is causally upstream of or within phagocytosis [mutant phenotype: PMID 32183151]
7. activity of Nfix [mutant phenotype: PMID 32183151]
   is causally upstream of or within inflammatory response [mutant phenotype: PMID 32183151]